A drug

[Properties]
- Formula: C2126H3290N574O683S15
- Exact mass: 48269.6166
- Mol weight: 48299.31
- Type: Peptide Monoclonal antibody
- Sequence: (Heavy chain) QVQLVQSGAE VKKPGASVKV SCKASGYTFT SYNMHWVRQA PGQGLEWMGG IYPGNGDTSY NQKFQGRVTM TRDTSTSTVY MELSSLRSED TAVYYCARGT VVGDWYFDVW GQGTLVTVSS ASTKGPSVFP LAPSSKSTSG GTAALGCLVK DYFPEPVTVS WNSGALTSGV HTFPAVLQSS GLYSLSSVVT VPSSSLGTQT YICNVNHKPS NTKVDKKVEP KSCDKTH (Light chain) DIQMTQSPSS LSASVGDRVT ITCRSSQSLE NSNGNTYLNW YQQKPGKAPK LLIYRVSNRF SGVPSRFSGS GSGTDFTFTI SSLQPEDIAT YYCLQLTHVP WTFGQGTKVE ITRTVAAPSV FIFPPSDEQL KSGTASVVCL LNNFYPREAK VQWKVDNALQ SGNSQESVTE QDSKDSTYSL SSTLTLSKAD YEKHKVYACE VTHQGLSSPV TKSFNRGEC (Disulfide bridge: H22-H96, H147-H203, H223-L219, L23-L93, L139-L199)

[Efficacy]
- Immunomodulator, Anti-platetet glycoprotein VI antibody

[Targets]
- GP6

[Pathways of the targets]
- ECM-receptor interaction (hsa04512)
- Platelet activation (hsa04611)

The drug described above: Glenzocimab (USAN/INN)
KEGG drug D12413

[Classification]
- Target-based classification of drugs > Peptidases and inhibitors > Other related factors > Complement and coagulation > GP6

[Comment]
- Treatment of the acute phase of ischemic stroke

[Cross-references]
- CAS: 2101829-58-5
- PubChem: 497620826
- » Japanese version   » Back
